NMI: innate immunity interactions
Curated in InnateDB. Organism: Homo sapiens.

- NMI interacts with HHLA3 (physical association). pull down, T cell, embryonic kidney cell line, PMID 16189514; affinity chromatography technology, PMID 16189514
- NMI physically interacts with EMD (physical interaction). affinity chromatography technology, epithelial cell, cervical cancer cell line, PMID 17620012
- TUBA3C interacts with NMI (physical association). pull down, T cell, embryonic kidney cell line, PMID 16189514; affinity chromatography technology, PMID 16189514